A mathematical model

Component membrane
  values: V = -88.5004 millivolt, R = 8314 joule per kilomole kelvin, T = 310 kelvin, F = 96485 coulomb per mole, Cm = 0.001 microF, stim_start = 0.1 second, stim_end = 9 second, stim_period = 1 second, stim_duration = 0.002 second, stim_amplitude = -25.5 microA per microF
  I_st = {stim_amplitude if time >= stim_start and time <= stim_end and time - stim_start - floor((time - stim_start) / stim_period) * stim_period <= stim_duration; otherwise 0}
  d(V)/dtime = (-1) / Cm * (i_Na + i_Ca_L + i_Ca_T + i_Kr + i_Ks + i_K_ATP + i_to + i_K1 + i_Kp + i_p_Ca + i_Na_b + i_Ca_b + i_NaK + i_NaCa + i_ns_Ca + I_st)
  dVdt = (-1) / Cm * (i_Na + i_Ca_L + i_Ca_T + i_Kr + i_Ks + i_K_ATP + i_to + i_K1 + i_Kp + i_p_Ca + i_Na_b + i_Ca_b + i_NaK + i_NaCa + i_ns_Ca + I_st)
Component fast_sodium_current
  values: g_Na = 16 milliS per microF
  E_Na = R * T / F * ln(Nao / Nai)
  i_Na = g_Na * m^3 * h * j * (V - E_Na)
Component fast_sodium_current_m_gate
  values: m = 0.0008601, delta_m = 1e-05
  E0_m = V + 47.13
  alpha_m = {320 * E0_m / (1 - exp((-0.1) * E0_m)) if abs(E0_m) >= delta_m; otherwise 3200}
  beta_m = 80 * exp((-V) / 11)
  d(m)/dtime = alpha_m * (1 - m) - beta_m * m
Component fast_sodium_current_h_gate
  values: h = 0.993085
  alpha_h = {135 * exp((80 + V) / (-6.8)) if V < -40; otherwise 0}
  beta_h = {3560 * exp(0.079 * V) + 310000000 * exp(0.35 * V) if V < -40; otherwise 1 / (0.00013 * (1 + exp((V + 10.66) / (-11.1))))}
  d(h)/dtime = alpha_h * (1 - h) - beta_h * h
Component fast_sodium_current_j_gate
  values: j = 0.995289
  alpha_j = {1000 * (-(127140 * exp(0.2444 * V) + 3.474e-05 * exp((-0.04391) * V))) * (V + 37.78) / (1 + exp(0.311 * (V + 79.23))) if V < -40; otherwise 0}
  beta_j = {121.2 * exp((-0.01052) * V) / (1 + exp((-0.1378) * (V + 40.14))) if V < -40; otherwise 300 * exp((-2.535e-07) * V) / (1 + exp((-0.1) * (V + 32)))}
  d(j)/dtime = alpha_j * (1 - j) - beta_j * j
Component L_type_Ca_channel
  values: gamma_Nai = 0.75, gamma_Nao = 0.75, gamma_Ki = 0.75, gamma_Ko = 0.75, P_Ca = 0.00054 cm per second, P_Na = 6.75e-07 cm per second, P_K = 1.93e-07 cm per second, gamma_Cai = 1, gamma_Cao = 0.341
  I_CaCa = P_Ca * 2^2 * V * F^2 / (R * T) * (gamma_Cai * Cai * exp(2 * V * F / (R * T)) - gamma_Cao * Cao) / (exp(2 * V * F / (R * T)) - 1)
  I_CaNa = P_Na * 1^2 * V * F^2 / (R * T) * (gamma_Nai * Nai * exp(1 * V * F / (R * T)) - gamma_Nao * Nao) / (exp(1 * V * F / (R * T)) - 1)
  I_CaK = P_K * 1^2 * V * F^2 / (R * T) * (gamma_Ki * Ki * exp(1 * V * F / (R * T)) - gamma_Ko * Ko) / (exp(1 * V * F / (R * T)) - 1)
  i_CaCa = d * f * f_Ca * I_CaCa
  i_CaNa = d * f * f_Ca * I_CaNa
  i_CaK = d * f * f_Ca * I_CaK
  i_Ca_L = i_CaCa + i_CaK + i_CaNa
Component L_type_Ca_channel_d_gate
  values: d = 3.44036e-06
  E0_d = V + 10
  d_infinity = 1 / (1 + exp((-E0_d) / 6.24))
  tau_d = {0.001 / (0.035 * 6.24) if abs(E0_d) < 1e-05; otherwise 0.001 * d_infinity * (1 - exp((-E0_d) / 6.24)) / (0.035 * E0_d)}
  alpha_d = d_infinity / tau_d
  beta_d = (1 - d_infinity) / tau_d
  d(d)/dtime = alpha_d * (1 - d) - beta_d * d
Component L_type_Ca_channel_f_gate
  values: f = 0.999658
  f_infinity = 1 / (1 + exp((V + 32) / 8)) + 0.6 / (1 + exp((50 - V) / 20))
  tau_f = 0.001 / (0.0197 * exp(-(0.0337 * (V + 10))^2) + 0.02)
  alpha_f = f_infinity / tau_f
  beta_f = (1 - f_infinity) / tau_f
  d(f)/dtime = alpha_f * (1 - f) - beta_f * f
Component L_type_Ca_channel_f_Ca_gate
  values: Km_Ca = 0.0006 millimolar
  f_Ca = 1 / (1 + Cai / Km_Ca)
Component T_type_Ca_channel
  values: g_CaT = 0.05 milliS per microF
  i_Ca_T = g_CaT * b * b * g * (V - E_Ca)
Component T_type_Ca_channel_b_gate
  values: b = 0.001013
  b_inf = 1 / (1 + exp((-(V + 14)) / 10.8))
  tau_b = 0.0037 + 0.0061 / (1 + exp((V + 25) / 4.5))
  d(b)/dtime = (b_inf - b) / tau_b
Component T_type_Ca_channel_g_gate
  values: g = 0.945565
  g_inf = 1 / (1 + exp((V + 60) / 5.6))
  tau_g = {(-0.000875) * V + 0.012 if V <= 0; otherwise 0.012}
  d(g)/dtime = (g_inf - g) / tau_g
Component rapid_delayed_rectifier_potassium_current
  g_Kr = 0.02614 * sqrt(Ko / 5.4)
  Rect = 1 / (1 + exp((V + 9) / 22.4))
  i_Kr = g_Kr * xr * Rect * (V - E_K)
Component rapid_delayed_rectifier_potassium_current_xr_gate
  values: xr = 0.000481554
  xr_infinity = 1 / (1 + exp((-(V + 21.5)) / 7.5))
  tau_xr = 0.001 / (0.00138 * (V + 14.2) / (1 - exp((-0.123) * (V + 14.2))) + 0.00061 * (V + 38.9) / (exp(0.145 * (V + 38.9)) - 1))
  d(xr)/dtime = (xr_infinity - xr) / tau_xr
Component slow_delayed_rectifier_potassium_current
  values: PNaK = 0.01833
  E_Ks = R * T / F * ln((Ko + PNaK * Nao) / (Ki + PNaK * Nai))
  g_Ks = 0.289 * (1 + 0.6 / (1 + (3.8e-05 / Cai)^1.4))
  i_Ks = g_Ks * xs1 * xs2 * (V - E_Ks)
Component slow_delayed_rectifier_potassium_current_xs1_gate
  values: xs1 = 0.034295
  xs1_infinity = 1 / (1 + exp((-(V - 1.5)) / 16.7))
  tau_xs1 = 0.001 / (7.19e-05 * (V + 30) / (1 - exp((-0.148) * (V + 30))) + 0.000131 * (V + 30) / (exp(0.0687 * (V + 30)) - 1))
  d(xs1)/dtime = (xs1_infinity - xs1) / tau_xs1
Component slow_delayed_rectifier_potassium_current_xs2_gate
  values: xs2 = 0.075988
  xs2_infinity = 1 / (1 + exp((-(V - 1.5)) / 16.7))
  tau_xs2 = 4 * 0.001 / (7.19e-05 * (V + 30) / (1 - exp((-0.148) * (V + 30))) + 0.000131 * (V + 30) / (exp(0.0687 * (V + 30)) - 1))
  d(xs2)/dtime = (xs2_infinity - xs2) / tau_xs2
Component time_independent_potassium_current
  g_K1 = 0.75 * sqrt(Ko / 5.4)
  E_K = R * T / F * ln(Ko / Ki)
  i_K1 = g_K1 * K1_infinity * (V - E_K)
Component time_independent_potassium_current_K1_gate
  alpha_K1 = 1020 / (1 + exp(0.2385 * (V - E_K - 59.215)))
  beta_K1 = 1000 * (0.49124 * exp(0.08032 * (V - E_K + 5.476)) + exp(0.06175 * (V - E_K - 594.31))) / (1 + exp((-0.5143) * (V - E_K + 4.753)))
  K1_infinity = alpha_K1 / (alpha_K1 + beta_K1)
Component plateau_potassium_current
  values: g_Kp = 0.00552 milliS per microF
  Kp = 1 / (1 + exp((7.488 - V) / 5.98))
  i_Kp = g_Kp * Kp * (V - E_K)
Component ATP_sensitive_potassium_current
  values: nATP = 0.24, nicholsarea = 5e-05, ATPi = 3 millimolar, hATP = 2, kATP = 0.00025 millimolar
  g_K_ATP = 0.000193 / nicholsarea
  pATP = 1 / (1 + (ATPi / kATP)^hATP)
  GKbaraATP = g_K_ATP * pATP * (Ko / 4)^nATP
  i_K_ATP = GKbaraATP * (V - E_K)
Component transient_outward_current
  g_to = 0 * 0.5
  rvdv = exp(V / 100)
  i_to = g_to * zdv^3 * ydv * rvdv * (V - E_K)
Component transient_outward_current_zdv_gate
  values: zdv = 0.0118652
  alpha_zdv = 10000 * exp((V - 40) / 25) / (1 + exp((V - 40) / 25))
  beta_zdv = 10000 * exp((-(V + 90)) / 25) / (1 + exp((-(V + 90)) / 25))
  tau_zdv = 1 / (alpha_zdv + beta_zdv)
  zdv_ss = alpha_zdv / (alpha_zdv + beta_zdv)
  d(zdv)/dtime = (zdv_ss - zdv) / tau_zdv
Component transient_outward_current_ydv_gate
  values: ydv = 0.981185
  alpha_ydv = 15 / (1 + exp((V + 60) / 5))
  beta_ydv = 100 * exp((V + 25) / 5) / (1 + exp((V + 25) / 5))
  tau_ydv = 1 / (alpha_ydv + beta_ydv)
  ydv_ss = alpha_ydv / (alpha_ydv + beta_ydv)
  d(ydv)/dtime = (ydv_ss - ydv) / tau_ydv
Component sarcolemmal_calcium_pump
  values: K_mpCa = 0.0005 millimolar, I_pCa = 1.15 microA per microF
  i_p_Ca = I_pCa * Cai / (K_mpCa + Cai)
Component sodium_background_current
  values: g_Nab = 0.004 milliS per microF
  i_Na_b = g_Nab * (V - E_Na)
Component calcium_background_current
  values: g_Cab = 0.003016 milliS per microF
  E_Ca = R * T / (2 * F) * ln(Cao / Cai)
  i_Ca_b = g_Cab * (V - E_Ca)
Component sodium_potassium_pump
  values: I_NaK = 2 microA per microF, K_mNai = 10 millimolar, K_mKo = 1.5 millimolar
  sigma = 1 / 7 * (exp(Nao / 67.3) - 1)
  f_NaK = 1 / (1 + 0.1245 * exp((-0.1) * V * F / (R * T)) + 0.0365 * sigma * exp((-V) * F / (R * T)))
  i_NaK = I_NaK * f_NaK * 1 / (1 + (K_mNai / Nai)^2) * Ko / (Ko + K_mKo)
Component non_specific_calcium_activated_current
  values: K_m_ns_Ca = 0.0012 millimolar
  P_ns_Ca = 0 * 1.75e-07
  I_ns_Na = P_ns_Ca * 1^2 * V * F^2 / (R * T) * (gamma_Nai * Nai * exp(1 * V * F / (R * T)) - gamma_Nao * Nao) / (exp(1 * V * F / (R * T)) - 1)
  I_ns_K = P_ns_Ca * 1^2 * V * F^2 / (R * T) * (gamma_Ki * Ki * exp(1 * V * F / (R * T)) - gamma_Ko * Ko) / (exp(1 * V * F / (R * T)) - 1)
  i_ns_Na = I_ns_Na * 1 / (1 + (K_m_ns_Ca / Cai)^3)
  i_ns_K = I_ns_K * 1 / (1 + (K_m_ns_Ca / Cai)^3)
  i_ns_Ca = i_ns_Na + i_ns_K
Component Na_Ca_exchanger
  values: n_NaCa = 3, K_NaCa = 0.002 millimolar, d_NaCa = 0.001 millimolar, gamma = 0.5
  i_NaCa = K_NaCa * (exp(gamma * (n_NaCa - 2) * V * F / (R * T)) * Nai^n_NaCa * Cao - exp((gamma - 1) * (n_NaCa - 2) * V * F / (R * T)) * Nao^n_NaCa * Cai) / ((1 + d_NaCa * (Cai * Nao^n_NaCa + Cao * Nai^n_NaCa)) * (1 + Cai / 0.0069))
Component calcium_dynamics
  values: G_rel_max = 60000 per second, G_rel_overload = 4000 per second, tau_tr = 0.18 second, K_mrel = 0.0008 millimolar, delta_Ca_ith = 0.00018 millimolar, CSQN_max = 10 millimolar, K_mCSQN = 0.8 millimolar, K_mup = 0.00092 millimolar, I_up = 5 millimolar per second, Ca_NSR_max = 15 millimolar, Cai = 0.0003308 millimolar, Cao = 1.8 millimolar, Ca_JSR = 0.779585 millimolar, Ca_NSR = 2.70437 millimolar, K_mTn = 0.0005 millimolar, K_mCMDN = 0.00238 millimolar, Tn_max = 0.07 millimolar, CMDN_max = 0.05 millimolar, APtrack = 4.0504e-87, APtrack2 = 2.239e-86, APtrack3 = 0.019244, Cainfluxtrack = 1.83411e-87, OVRLDtrack = 0, OVRLDtrack2 = 0, OVRLDtrack3 = 0, CSQNthresh = 0.7 millimolar, Logicthresh = 0.98
  V_JSR = 0.0048 / 0.68 * V_myo
  V_NSR = 0.0552 / 0.68 * V_myo
  d(APtrack)/dtime = {100000 * (1 - APtrack) - 500 * APtrack if dVdt > 150000; otherwise (-500) * APtrack}
  d(APtrack2)/dtime = {100000 * (1 - APtrack2) - 500 * APtrack2 if APtrack < 0.2 and APtrack > 0.18; otherwise (-500) * APtrack2}
  d(APtrack3)/dtime = {100000 * (1 - APtrack3) - 500 * APtrack3 if APtrack < 0.2 and APtrack > 0.18; otherwise (-10) * APtrack3}
  d(Cainfluxtrack)/dtime = {(-A_cap) * (i_CaCa + i_Ca_T - i_NaCa + i_p_Ca + i_Ca_b) / (2 * V_myo * F) if APtrack > 0.2; 0 if APtrack2 > 0.01 and APtrack <= 0.2; otherwise (-500) * Cainfluxtrack}
  d(OVRLDtrack)/dtime = {50000 * (1 - OVRLDtrack) if 1 / (1 + K_mCSQN / Ca_JSR) > CSQNthresh and OVRLDtrack3 < 0.37 and APtrack3 < 0.37; otherwise (-500) * OVRLDtrack}
  d(OVRLDtrack2)/dtime = {50000 * (1 - OVRLDtrack2) if OVRLDtrack > Logicthresh and OVRLDtrack2 < Logicthresh; otherwise (-500) * OVRLDtrack2}
  d(OVRLDtrack3)/dtime = {50000 * (1 - OVRLDtrack3) if OVRLDtrack > Logicthresh and OVRLDtrack3 < Logicthresh; otherwise (-10) * OVRLDtrack3}
  G_rel = {G_rel_max * (Cainfluxtrack - delta_Ca_ith) / (K_mrel + Cainfluxtrack - delta_Ca_ith) * (1 - APtrack2) * APtrack2 if Cainfluxtrack > delta_Ca_ith; G_rel_overload * (1 - OVRLDtrack2) * OVRLDtrack2 if Cainfluxtrack <= delta_Ca_ith and OVRLDtrack2 > 0; otherwise 0}
  i_rel = G_rel * (Ca_JSR - Cai)
  i_up = I_up * Cai / (Cai + K_mup)
  K_leak = I_up / Ca_NSR_max
  i_leak = K_leak * Ca_NSR
  i_tr = (Ca_NSR - Ca_JSR) / tau_tr
  d(Ca_JSR)/dtime = 1 / (1 + CSQN_max * K_mCSQN / (K_mCSQN + Ca_JSR)^2) * (i_tr - i_rel)
  d(Ca_NSR)/dtime = (-i_tr) * V_JSR / V_NSR - i_leak + i_up
  d(Cai)/dtime = 1 / (1 + CMDN_max * K_mCMDN / (K_mCMDN + Cai)^2 + Tn_max * K_mTn / (K_mTn + Cai)^2) * ((-A_cap) * (i_CaCa + i_Ca_T - i_NaCa + i_p_Ca + i_Ca_b) / (2 * V_myo * F) + i_rel * V_JSR / V_myo + (i_leak - i_up) * V_NSR / V_myo)
Component ionic_concentrations
  values: Nai = 14.4486 millimolar, Nao = 132 millimolar, Ki = 138.102 millimolar, Ko = 4.5 millimolar, A_cap = 1.434e-07 mm2, preplength = 0.001 mm, radius = 0.00011 mm
  volume = pi * preplength * radius^2
  V_myo = 0.68 * volume
  d(Nai)/dtime = (-(i_Na + i_CaNa + i_Na_b + i_ns_Na + i_NaCa * 3 + i_NaK * 3)) * A_cap / (V_myo * F)
  d(Ki)/dtime = (-(i_CaK + i_Kr + i_Ks + i_K1 + i_Kp + i_K_ATP + i_to + i_ns_K + (-i_NaK) * 2)) * A_cap / (V_myo * F)

This is Updated Luo-Rudy Mammalian Ventricular Model II (CellML model).

Publication: PMID 10318671

This version was created by Penny Noble of Oxford University and is known to run in PCEnv and COR. This is the M-CELL VARIANT of the model.
ABSTRACT: BACKGROUND: A growing body of evidence suggests that heterogeneity of ion channel expression and electrophysiological characteristics is an important property of the ventricular myocardium. The 2 components of the delayed rectifier potassium current, IKr (rapid) and IKs (slow), play a dominant role in the repolarization of the action potential and are important determinants of its duration. METHODS AND RESULTS: In this report, the effects of heterogeneities of IKr and IKs on action potential duration (APD) and its rate dependence (adaptation) are studied with the use of the LRd model of a mammalian ventricular cell. Results demonstrate the importance of IKs density variations in heterogeneity of repolarization. Cells with reduced IKs (eg, mid-myocardial M cells) display long APD and steep dependence of APD on rate. Mechanistically, accumulation of IKs activation and increased sodium calcium exchange current, INaCa, secondary to Na+ accumulation at a fast rate underlie the steep APD-rate relation of these cells. When cells are electrotonically coupled in a multicellular fiber through resistive gap junction, APD differences are reduced. The results demonstrate strong dependence of APD heterogeneity on the degree of intercellular coupling even in the normal physiological range. Highly reduced coupling maximizes APD heterogeneity. CONCLUSIONS: Heterogeneity of IKs:IKr density strongly influences APD and its rate dependence. However, in the intact myocardium, the degree of gap-junction coupling may be an important factor that determines the manifestation of APD heterogeneity and dispersion of repolarization. The clinical significance of this study is in the context of repolarization abnormalities and associated arrhythmias (eg, long QT syndrome and torsade de pointes).
The complete paper reference is cited below:
Effects of IKr and IKs heterogeneity on action potential duration and its rate dependence: a simulation study, Prakash C. Viswanathan, BE; Robin M. Shaw, PhD; and Yoram Rudy, PhD, 1999, Circulation, 99, 2466-2474. PubMed ID: 10318671